The Phosphoethanolamine Transferase (PEAT) Family (TC 9.B.275)
============================================================

Transporter Classification Database family. Class 9: Incompletely Characterized Transport Systems; subclass 9.B: Putative transport proteins. 1 transport systems.

9.B.275.1.1  Phosphoethanolamine transferase (PEAT or BcsG) of 559 aas and 4 N-terminal TMSs in a 2 + 2 TMS arrangement. It derivatizes cellulose, a reaction required for normal biofilm formation.
Example: PEAT or BcsG of E. coli
Protein: bcsG (P37659) - Cellulose biosynthesis protein BcsG - Escherichia coli (strain K12) - 4 TMS - Cell inner membrane / Multi-pass membrane protein
Structures: 6PCZ, 6PD0